uncharacterized protein
KEGG ortholog K09705

Functional classification
KEGG Orthology (KO) > Not Included in Pathway or Brite > Poorly characterized > Function unknown

Genes in model organisms
Saccharomyces cerevisiae (budding yeast): CFF1
Arabidopsis thaliana (thale cress): AT1G19130
Oryza sativa japonica (Japanese rice): 4340398, 4345750, 9266408
Synechocystis sp. PCC 6803: sll1188

Cross-references
COG: COG3542
